conserved hypothetical protein (PA2610); also called yqjG

Organism: Pseudomonas aeruginosa PAO1
Location: Cytoplasmic
Specific function: protein binding

Gene Ontology:
Function: protein binding